Players of the plant UPR known to date
Unfolded protein response in plants: one master, many questions. Cristina Ruberti, et al. Curr Opin Plant Biol. ;27:59-66. PMC4618186, F2

Players of the plant UPR known to date. The diagram illustrates that in addition to IRE1, bZIP28 and bZIP60, also bZIP17 plays a role in the control of UPR target genes in Arabidopsis, as recently proposed []. A role for the beta subunit of the heterotrimeric G-protein complex, AGB1, in modulating the UPR has also been reported [,]. Furthermore, recent work has shown that NAC TFs participate to the plant UPR. NAC are plant-specific transcription factors, among which at least 13 members are predicted to be membrane-anchored in Arabidopsis. In condition of stress, the plasma membrane NAC062/ANAC062/NTL6 relocates to the nucleus, and the overexpression of a protein deletion devoid of the membrane anchor leads to activation of UPR genes []. Another membrane-anchored NAC TF, NAC089, participates to ER stress responses by relocating from the ER to the nucleus and regulating PCD-related gene expression []. NAC089 expression is regulated by bZIP28 and bZIP60; bZIP60 also regulates directly the expression of NAC062. Finally the cytosolic NAC103, whose expression is directly regulated by bZIP60, is involved in controlling UPR gene expression []. The evidence that plant-specific NAC TFs have a role in stress responses support that in addition to common routes plants have evolved unique strategies for ER stress defense that, as in the case of NAC062, may also depend on the activity of TFs that are localized to the membrane organelles other than the ER. Interestingly also, it has been recently suggested that unspliced AtbZIP60 may have a role in modulating the expression of BiP3 in conditions of ER stress []. Phosphorylation of the elf2α may occur in a hypothetical PERK-like pathway for ER stress responses. See also the main text for additional details. TFD: transcription factor domain
